MNXR197694: D-Glucarate exchange

Reaction: D-glucarate [side 1] = D-glucarate [side 2]
Mass and charge balanced. Transport between compartments.
Compounds:
- D-glucarate (MNXM1107695; chebi:30612), C6H8O8, charge -2, SMILES O=C([O-])[C@@H](O)[C@@H](O)[C@H](O)[C@@H](O)C(=O)[O-]

The same reaction in each source database:
- BiGG EX_glcr_e (D-Glucarate exchange): D-Glucarate [model boundary] = D-Glucarate [extracellular]
- BiGG GLCRt1 (Transport by Glut-5 Transporter into Extracellular Space): D-Glucarate [cytosol] = D-Glucarate [extracellular]
- BiGG GLCRtex (D-glucarate transport via diffusion (extracellular to periplasm)): D-Glucarate [periplasm] = D-Glucarate [extracellular]
- ModelSEED rxn08614 (D-glucarate transport via diffusion (extracellular to periplasm); D-glucarate transport via diffusion; GLCRtex; transport of d-glucarate (passive)): D-Glucarate [inside] = D-Glucarate [outside]
- ModelSEED rxn12442 (transport of d-glucarate [extraorganism-cytosol](passive); D-glucarate transport via diffusion; TRANS-RXNIM-5876-BIS; transport of d-glucarate (passive)): D-Glucarate [outside] = D-Glucarate [inside]
- ModelSEED rxn29111 (TRANS-RXN0-204.cp; Transport of D-glucarate): Glucarate [outside] = Glucarate [inside]
- ModelSEED rxn32663 (TRANS-RXN0-204.cp; TR_met183_c_v; Transport of D-glucarate): Glucarate [inside] = Glucarate [outside]
- VMH GLCRt1: D-glucarate(2-) [extracellular] => D-glucarate(2-) [cytosol]
- VMH GLCRtex: D-glucarate(2-) [extracellular] => D-glucarate(2-) [periplasm]
